Relations of Homo sapiens GDPD4 in HumanCyc, through Pathway Commons
The pairs below are inferred automatically from reactions and complexes. Any citations are for those, not for the pair itself.

GDPD4 catalyses a step that precedes the step catalysed by GPAM; GPAT2; GPAT3; GPAT4; PGS1; SULT1C3; SULT1E1.
GDPD4 controls consumption of an sn-glycerol 3-phosphate.
GDPD4 controls production of alcohol; sn-glycerol 3-phosphate(2-).